Organism: Arabidopsis thaliana
Source: iPTMnet
Note: the organism is that of the substrates

Substrates (phosphorylation sites) (2):
- PYR1 (Polyketide cyclase/dehydrase and lipid transport superfamily protein): T78 (UniProt); PMID 29928509
- RCAR3 (regulatory components of ABA receptor 3): T77 (UniProt); PMID 29928509

Enzyme: CARK1
